Representation of the changes in the abundance of proteins associated with carbon metabolism in T
The Response of Diatom Central Carbon Metabolism to Nitrogen Starvation Is Different from That of Green Algae and Higher Plants. Nicola Louise Hockin, et al. Plant Physiol. 2012 Jan;158(1):299-312. PMC3252072, F6

Representation of the changes in the abundance of proteins associated with carbon metabolism in T. pseudonana at the onset of nitrogen starvation. Increases are shown by thick arrows, and no decreases were seen. Boxes show where carbon skeletons from amino acid degradation feed into the pathway.
